Glucose-6-phosphate isomerase (gene PGI, UniProt Q6G0T9, HMDBP13176); also called GPI, Phosphoglucose isomerase, Phosphohexose isomerase, PGI, PHI

Organism: Bartonella quintana str. Toulouse
EC: 5.3.1.9
Domains: PGI (PF00342)

Reactions:
Glucose 6-phosphate = Fructose 6-phosphate (experimental data)
Glucose 6-phosphate = beta-D-Glucose 6-phosphate (experimental data; R02739)
Glucose 6-phosphate = Beta-D-Fructose 6-phosphate (experimental data; R02740)
beta-D-Glucose 6-phosphate = Beta-D-Fructose 6-phosphate (experimental data; R03321)

Pathways:
Amino sugar and nucleotide sugar metabolism (map00520); Biosynthesis of secondary metabolites (map01110); Carbon metabolism (map01200); glycolysis; Glycolysis / Gluconeogenesis (map00010); Microbial metabolism in diverse environments (map01120); Pentose phosphate pathway (map00030); Starch and sucrose metabolism (map00500)

Gene Ontology:
Biological process: gluconeogenesis; glycolysis
Cellular component: cytoplasm
Molecular function: glucose-6-phosphate isomerase activity

References:
PMID 15210978